Cystoisosporiasis
KEGG disease H02372
Also called: Isosporiasis
Category: Parasitic infectious disease

Cystoisosporiasis is a human enteritis caused by Cystoisospora belli. Cystoisospora belli is an obligate intracellular protozoa in phylum Apicomplexa. The transmission is through ingestion of sporulated oocysts contaminating food or water. It can cause severe diarrhea in immunocompromised patients, with a high rate of recurrence and risk of dissemination.

Pathogens
* Cystoisospora belli

Classification
* Human diseases in ICD-11 classification > 01 Certain infectious or parasitic diseases > Gastroenteritis or colitis of infectious origin > Protozoal intestinal infections > 1A33  Cystoisosporiasis
* Genome-based classification of infectious diseases > Parasitic infections (protists) > Infections caused by Alveolates

Cross-references
* ICD-11: 1A33
* MeSH: D021865

References
* Dubey JP and Almeria S. Cystoisospora belli infections in humans: the past 100 years. Parasitology 146:1490-1527 (2019) doi:10.1017/S0031182019000957
* Meyers WM et al. Topics On The Pathology Of Protozoan And Invasive Arthropod Diseases Armed Forces Institute of Pathology, Washington, DC (2011)
